Automatic matches of the figure's words to Homo sapiens gene names (unchecked): NEAT1, BACE1-AS, MIR384, APP, LRP1-AS, MCL1, MIR137, IGF1, ATD, MEG3, SPHK1, MIR613, BDNF, EGFR, RAD18

Caption: Non-coding RNA networks in AD. Abnormal levels of Aβ in the brains of AD patients formed plaques, and further induced neuroinflammation and promotes AD progression. The hyperphosphorylation of tau protein results in formation of intracellular neurofibrillary tangles induced neuron apoptosis. Oxidative stress, abnormal insulin signaling pathway or apoE functions lead to Aβ aggregation, further promoted AD progression. Growing evidence confirmed that autophagy dysfunction induce neuron apoptosis may accelerate AD progression. Green arrows represent the effects of activating downstream target genes, and red arrows represent the effects of suppressing downstream target genes.
Paper: The Role of Non-coding RNAs in Alzheimer’s Disease: From Regulated Mechanism to Therapeutic Targets and Diagnostic Biomarkers. Yuan Zhang, et al. Front Aging Neurosci. 2021;13:654978. PMC8283767, F2
Pathway figure: Non-coding RNAs in Alzheimer’s Disease: From Regulated Mechanism to Therapeutic Targets and Diagnostic Biomarkers
